# Cleidocranial dysplasia
KEGG disease H00521
Category: Congenital malformation

Cleidocranial dysplasia is an autosomal dominant skeletal dysplasia characterized by hypoplastic clavicles, delayed closure of the cranial sutures, and dental abnormalities resulted from defective intramembranous ossification. Mutations in RUNX2, which is involved in osteoblast differentiation, are the causes of the disease.

Genes:
- (CLCD1) RUNX2 (RUNX family transcription factor 2)
- (CLCD2) CBFB (core-binding factor subunit beta)

Pathways:
- Parathyroid hormone synthesis, secretion and action (hsa04928)

Classification:
- Human diseases in ICD-11 classification > 20 Developmental anomalies > Multiple developmental anomalies or syndromes > LD24  Syndromes with skeletal anomalies as a major feature

Cross-references:
- ICD-11: LD24.2Y
- MeSH: D002973
- OMIM: 119600 620099

References:
- Ramesar RS et al. Mapping of the gene for cleidocranial dysplasia in the historical Cape Town (Arnold) kindred and evidence for locus homogeneity. J Med Genet 33:511-4 (1996) PMID:8782054
- Zheng Q et al. Dysregulation of chondrogenesis in human cleidocranial dysplasia. Am J Hum Genet 77:305-12 (2005) doi:10.1086/432261
- Mundlos S et al. Mutations involving the transcription factor CBFA1 cause cleidocranial dysplasia. Cell 89:773-9 (1997) PMID:9182765 [CLCD1]
- Beyltjens T et al. Heterozygous pathogenic variants involving CBFB cause a new skeletal disorder resembling cleidocranial dysplasia. J Med Genet 60:498-504 (2023) PMID:36241386 [CLCD2]
